SynGO synapse annotation of Lrrc7
Organism: Rattus norvegicus
Type: Gene Ontology causal activity model
Rationale: LRRC7/Densin-180 was enriched in postsynaptic density fractions. 16/01/2018 Pim - Fig.8: "Immunocytochemical localization of densin-180 at synapses in dissociated hippocampal neurons" This figure shows that LRRC7; Densin-180 is co-localized with PSD-95 and Synapsin-I. - Based on the known transmembrane topology of the protein, the "integral component of ... membrane" term was chosen.. Experimental description: MATERIALS AND METHODS Subcellular fractions of rat brain Forebrain homogenates, synaptosomes, and detergent-extracted PSD fractions were prepared from Sprague Dawley rats.
Gene products: Lrrc7

Annotated activities:
1. activity of Lrrc7 [PMID 8824323]
   occurs in: postsynaptic density membrane (part of glutamatergic synapse (part of hippocampal formation)) [PMID 8824323]